Reaction: ATP:1D-myo-inositol-1,3,4-trisphosphate 5-phosphotransferase
KEGG reaction R03428

[Equation]
ATP + 1D-myo-Inositol 1,3,4-trisphosphate <=> ADP + 1D-myo-Inositol 1,3,4,5-tetrakisphosphate

[Compounds]
  ATP (C00002, C10H16N5O13P3)
  ADP (C00008, C10H15N5O10P2)
  1D-myo-Inositol 1,3,4-trisphosphate (C01243, C6H15O15P3)
  1D-myo-Inositol 1,3,4,5-tetrakisphosphate (C01272, C6H16O18P4)

[Substrate-product pairs]
  ATP / ADP (RC00002)
  1D-myo-Inositol 1,3,4-trisphosphate / 1D-myo-Inositol 1,3,4,5-tetrakisphosphate (RC00078)

[Pathways]
  Inositol phosphate metabolism (map00562)
  Metabolic pathways (map01100)

[Enzymes]
  inositol-1,3,4-trisphosphate 5/6-kinase (EC 2.7.1.159)

[Orthologs]
  inositol-1,3,4-trisphosphate 5/6-kinase / inositol-tetrakisphosphate 1-kinase (ITPK1, K00913): human ITPK1; Arabidopsis AT4G08170, AT4G33770, ITPK1
  inositol-1,3,4-trisphosphate 5/6-kinase (ITPK4, K01765): Arabidopsis ITPK4

[Cross-references]
  RHEA: 13256
